Thermocryptoxanthin-11 (cpd14677) in ModelSEED biochemistry

formula C57H86O7, charge 0, mass 882.0; SMILES CC1=C(/C=C/C(C)=C/C=C/C(C)=C/C=C/C=C(C)/C=C/C=C(C)/C=C/C2=C(C)C[C@@H](OC3O[C@H](COC(=O)CCCCCCCC(C)C)[C@@H](O)[C@H](O)[C@H]3O)CC2(C)C)C(C)(C)CCC1; InChIKey AOPPEYCPJLSBEA-XCPACDMKSA-N

KEGG C15952

Consumed in:
- Thermocryptoxanthin-11 => beta-Cryptoxanthin (rxn07416)
- Thermocryptoxanthin-11 => Thermozeaxanthin-13 (rxn07419)